Organism: Homo sapiens
Source: CORUM
Purification: affinity chromatography technology; cosedimentation through density gradient
Reference: PMID 11834832

Subunits (14):
- MED7 (mediator complex subunit 7): Mediator of RNA polymerase II transcription subunit 7
- CDK8 (cyclin dependent kinase 8): Cyclin-dependent kinase 8
- CCNC (cyclin C): Cyclin-C
- MED1 (mediator complex subunit 1): Mediator of RNA polymerase II transcription subunit 1
- MED25 (mediator complex subunit 25): Mediator of RNA polymerase II transcription subunit 25
- MED6 (mediator complex subunit 6): Mediator of RNA polymerase II transcription subunit 6
- MED13 (mediator complex subunit 13): Mediator of RNA polymerase II transcription subunit 13
- MED15 (mediator complex subunit 15): Mediator of RNA polymerase II transcription subunit 15
- MED21 (mediator complex subunit 21): Mediator of RNA polymerase II transcription subunit 21
- MED12 (mediator complex subunit 12): Mediator of RNA polymerase II transcription subunit 12
- MED17 (mediator complex subunit 17): Mediator of RNA polymerase II transcription subunit 17
- MED24 (mediator complex subunit 24): Mediator of RNA polymerase II transcription subunit 24
- MED14 (mediator complex subunit 14): Mediator of RNA polymerase II transcription subunit 14
- MED23 (mediator complex subunit 23): Mediator of RNA polymerase II transcription subunit 23

Complex: ARC-L complex
Experiemts show that the transcription coactivator ARC is required for SREBP (sterol regulatory element binding protein) control of cholesterol and lipid homeostasis. The activator-recruited cofactor ARC consists of the two distinct multisubunit complexes ARC-L and CRSP; Information about four small components of the protein complex is not available in the article. Several identical subunits appear in protein complexes like DRIP/ARC, CRSP, NAT, PC2, SMCC and Mediator, indicating that unique classes of transcription activators may share common sets or subsets of cofactors.
Functions: protein binding; chromosome; regulation of DNA-binding transcription factor activity
